RHEA:64404: carnosine(out) + H(+)(out) = carnosine(in) + H(+)(in)

Left side:
- carnosine [carnosine zwitterion] (outside): CHEBI:57485; formula C9H14N4O3, charge 0; SMILES [NH3+]CCC(=O)N[C@@H](Cc1c[nH]cn1)C(=O)[O-]
- H(+) [hydron] (outside): CHEBI:15378; formula H, charge 1; SMILES [H+]
Right side:
- carnosine [carnosine zwitterion] (inside): CHEBI:57485; formula C9H14N4O3, charge 0; SMILES [NH3+]CCC(=O)N[C@@H](Cc1c[nH]cn1)C(=O)[O-]
- H(+) [hydron] (inside): CHEBI:15378; formula H, charge 1; SMILES [H+]
Reaction SMILES (left to right): [NH3+]CCC(=O)N[C@@H](CC1=CNC=N1)C(=O)[O-].[H+]>>[NH3+]CCC(=O)N[C@@H](CC1=CNC=N1)C(=O)[O-].[H+]
Status: approved, transport across a membrane, chemically balanced.
Specific form of: carnosine(out) + n H(+)(out) = carnosine(in) + n H(+)(in) (RHEA:76383)

Enzymes curated in Swiss-Prot (5 proteins, 5 organisms):
- Oryctolagus cuniculus (Rabbit): SLC15A1, Solute carrier family 15 member 1 (P36836; physiological direction left-to-right; experimental; PMID:8139693)
- Canis lupus familiaris (Dog) (Canis familiaris): SLC15A1, Solute carrier family 15 member 1 (Q8WMX5; physiological direction left-to-right; by similarity)
- Homo sapiens (Human): SLC15A1, Solute carrier family 15 member 1 (P46059; physiological direction left-to-right; by similarity)
- Mus musculus (Mouse): Slc15a1, Solute carrier family 15 member 1 (Q9JIP7; physiological direction left-to-right; by similarity)
- Rattus norvegicus (Rat): Slc15a1, Solute carrier family 15 member 1 (P51574; physiological direction left-to-right; by similarity)

Literature: PMID:8139693, PMID:31073693
